Causal activity model. Organism: Mus musculus.

1. activity of Lrit1 [PMID 29590623]
   occurs in: retinal cone cell [PMID 29590623]

2. activity of Lrit1 [PMID 29590623]
   occurs in: synapse [PMID 29590623]

3. activity of Lrit1 [PMID 29590623]
   is causally upstream of or within step 4 (synaptic signaling) [PMID 29590623]

4. synaptic signaling
   occurs in: retina [PMID 29590623]

5. activity of Lrit1 [PMID 29590623]
   is causally upstream of or within step 6 (response to light stimulus) [PMID 29590623]

6. response to light stimulus
   occurs in: photoreceptor ribbon synapse [PMID 29590623]

7. activity of Lrit1 [PMID 29590623]
   is causally upstream of or within visual perception [PMID 29590623]

8. activity of Lrit1 [PMID 29590623]
   occurs in: retinal cell [PMID 29590623]

9. activity of Lrit1 [PMID 29590623]
   occurs in: retina outer plexiform layer [PMID 29590623]

10. activity of Lrit1 [PMID 29590623]
   occurs in: retinal rod cell [PMID 29590623]

11. activity of Lrit1 [PMID 29590623]
   occurs in: synaptic cleft [PMID 29590623]

12. activity of Cacna1f [PMID 29590623]
   is causally upstream of or within gene expression [PMID 29590623]

13. activity of Lrit1 [PMID 29590623]
   is causally upstream of or within phototransduction [PMID 29590623]

14. protein binding, enabled by Grm6 [PMID 29590623]

15. protein binding, enabled by Lrit1 [PMID 29590623]

Gene products: Cacna1f, Grm6, Lrit1

Model: Lrit1, Grm6, Cacna1f mouse PMID:29590623